Organism: Homo sapiens
Assembly: Heterodimer

Components:
1. SFPQ (Splicing factor, proline- and glutamine-rich, UniProt P23246), 1 copy
2. PSPC1 (Paraspeckle component 1, UniProt Q8WXF1), 1 copy

hu.MAP: huMAP3_09275.1
Evidence: physical interaction evidence used in manual assertion (ECO:0000353); wwpdb:5WPA
References: PMID 22416126, PMID 35886974

Complex: SFPQ-PSPC1 RNA-binding complex
Complex Portal accession: CPX-7764

RNA-binding complex which is a core component of paraspeckles, discrete subnuclear bodies in the interchromatin nucleoplasmic space, often located adjacent to nuclear specks. Biogenesis and structural integrity of paraspeckles mainly depend on the interaction of NONO, SFPQ, and PSPC1 homo/heterodimers with the long non-coding RNA nuclear-enriched autosomal non-coding transcripts (NEAT1). The complex plays a role in several nuclear processes, such as pre-mRNA splicing, DNA repair, and transcriptional regulation

Properties: The interaction interface is distributed in an extended manner throughout both proteins, with multiple domains contributing to dimer formation.. The heterodimer is a pseudosymmetrical dimer, with the second RRM domain (RRM2), NOPS, and coiled-coiled domains of each protein providing the major dimerization interface through largely hydrophobic interactions, SFPQ and PSPC1 proteins form an extensively intertwined dimer with a right-handed anti-parallel coiled-coil region.

Gene Ontology: paraspeckles (GO:0042382); RNA polymerase II transcription regulator complex (GO:0090575); RNA binding (GO:0003723)